SEC2 (SGD:S000005216)
GO-CAM causal activity model. Organism: Saccharomyces cerevisiae S288C.

Annotated activities:
- SEC2 has guanyl-nucleotide exchange factor activity [PMID 9199166]
- SEC2 acts in autophagy [PMID 20444978]
- SEC2 acts in exocytosis [PMID 12045183]
- SEC2 has phosphatidylinositol-4-phosphate binding [PMID 20493815]
Other statements:
- SEC2 (located in cellular bud neck) [PMID 20493815]
- SEC2 (located in cellular bud tip) [PMID 20493815]
- SEC2 (located in cytosol) [PMID 12045183]
- SEC2 (located in mating projection tip) [PMID 19053807]
- SEC2 (located in transport vesicle) [PMID 12045183]